The complement system
The Pivotal Role of the Complement System in Aging and Age-related Macular Degeneration: Hypothesis Re-visited. Don H. Anderson, et al. Prog Retin Eye Res. ;29(2):95-112. PMC3641842, Figure 1

Schematic of the complement system. The complement cascade consists of 4 activation pathways, including the recently characterized intrinsic pathway, all of which converge upon a terminal pathway that results in the assembly of the membrane attack complex (MAC). Multiple complement regulatory proteins act at different levels to modulate the system. The complement components and regulatory molecues that are localized in drusen are highlighted by an asterisk.

Candidate Homo sapiens genes, from OCR of the figure and alias matching: C3, C4A, SERPING1, C4B, C2, CD55, CD46, CR1, MBP, MASP1, C5, C6, C7, VTN, C9
